Equation: (6R)-5,10-methenyltetrahydrofolate + H2O = (6R)-10-formyltetrahydrofolate + H(+)
Left side:
- (6R)-5,10-methenyltetrahydrofolate: CHEBI:57455; formula C20H20N7O6, charge -1; SMILES Nc1nc2c(c(=O)[nH]1)[N+]1=CN(c3ccc(C(=O)N[C@@H](CCC(=O)[O-])C(=O)[O-])cc3)C[C@H]1CN2
- H2O [water]: CHEBI:15377; formula H2O, charge 0; SMILES O
Right side:
- (6R)-10-formyltetrahydrofolate [(6R)-10-formyltetrahydrofolate(2−)]: CHEBI:195366; formula C20H21N7O7, charge -2; SMILES Nc1nc2c(c(=O)[nH]1)N[C@@H](CN(C=O)c1ccc(C(=O)N[C@@H](CCC(=O)[O-])C(=O)[O-])cc1)CN2
- H(+) [hydron]: CHEBI:15378; formula H, charge 1; SMILES [H+]
Reaction SMILES (left to right): [H][C@]12CNC3=C(C(=O)NC(N)=N3)/[N+]1=C/N(C1=CC=C(C(=O)N[C@@H](CCC(=O)[O-])C(=O)[O-])C=C1)C2.[H]O[H]>>[H]C(=O)N(C[C@H]1CNC2=C(N1)C(=O)NC(N)=N2)C1=CC=C(C(=O)N[C@@H](CCC(=O)[O-])C(=O)[O-])C=C1.[H+]
Status: approved, chemically balanced.

Enzymes curated in Swiss-Prot (823 proteins, 771 organisms):
- Homo sapiens (Human): MTHFD1 (P11586; experimental; PMID:10828945, PMID:1881876); MTHFD2 (P13995; curator inference; PMID:16100107); MTHFD2L (Q9H903; by similarity)
- Mus musculus (Mouse): Mthfd2l (D3YZG8; by similarity); Mthfd2 (P18155; experimental; PMID:2647744, PMID:3487546); Mthfd1 (Q922D8; by similarity)
- Pseudomonas aeruginosa (strain ATCC 15692 / DSM 22644 / CIP 104116 / JCM 14847 / LMG 12228 / 1C / PRS 101 / PAO1): folD (Q9I2U6; experimental; PMID:22558288)
- Rattus norvegicus (Rat): Mthfd2l (D3ZUA0; experimental; PMID:24733394); Mthfd1 (P27653; by similarity)
- Saccharomyces cerevisiae (strain ATCC 204508 / S288c) (Baker's yeast): ADE3 (P07245; physiological direction left-to-right and right-to-left; experimental; PMID:3514599, PMID:8464869); MIS1 (P09440; physiological direction left-to-right and right-to-left; experimental; PMID:3528153)
- Acaryochloris marina (strain MBIC 11017): folD (B0C3J3; by sequence model)
- Acetivibrio thermocellus (strain ATCC 27405 / DSM 1237 / JCM 9322 / NBRC 103400 / NCIMB 10682 / NRRL B-4536 / VPI 7372) (Clostridium thermocellum): folD (A3DEE6; by sequence model)
- Acholeplasma laidlawii (strain PG-8A): folD (A9NE96; by sequence model)
- Acidiphilium cryptum (strain JF-5): folD (A5G1W5; by sequence model)
- Acidithiobacillus ferrooxidans (strain ATCC 23270 / DSM 14882 / CIP 104768 / NCIMB 8455) (Ferrobacillus ferrooxidans (strain ATCC 23270)): folD (B7JBX9; by sequence model)
- Acidithiobacillus ferrooxidans (strain ATCC 53993 / BNL-5-31) (Leptospirillum ferrooxidans (ATCC 53993)): folD (B5EJA0; by sequence model)
- Acidobacterium capsulatum (strain ATCC 51196 / DSM 11244 / BCRC 80197 / JCM 7670 / NBRC 15755 / NCIMB 13165 / 161): folD (C1F683; by sequence model)
- Acidothermus cellulolyticus (strain ATCC 43068 / DSM 8971 / 11B): folD (A0LRU9; by sequence model)
- Acidovorax ebreus (strain TPSY) (Diaphorobacter sp. (strain TPSY)): folD (B9MIU6; by sequence model)
- Acidovorax sp. (strain JS42): folD (A1W7S2; by sequence model)
- Acinetobacter baumannii (strain ATCC 17978 / DSM 105126 / CIP 53.77 / LMG 1025 / NCDC KC755 / 5377): folD (A3M846; by sequence model)
- Acinetobacter baylyi (strain ATCC 33305 / BD413 / ADP1): folD2 (Q6F8N7; by sequence model); folD1 (Q6F9E6; by sequence model)
- Actinobacillus pleuropneumoniae serotype 3 (strain JL03): folD (B0BPI2; by sequence model)
- Actinobacillus pleuropneumoniae serotype 5b (strain L20): folD (A3N0Q7; by sequence model)
- Actinobacillus pleuropneumoniae serotype 7 (strain AP76): folD (B3GXP3; by sequence model)
- Actinobacillus succinogenes (strain ATCC 55618 / DSM 22257 / CCUG 43843 / 130Z): folD (A6VMD8; by sequence model)
- Aeromonas hydrophila subsp. hydrophila (strain ATCC 7966 / DSM 30187 / BCRC 13018 / CCUG 14551 / JCM 1027 / KCTC 2358 / NCIMB 9240 / NCTC 8049): folD (A0KJD4; by sequence model)
- Aeromonas salmonicida (strain A449): folD (A4SNM0; by sequence model)
- Afipia carboxidovorans (strain ATCC 49405 / DSM 1227 / KCTC 32145 / OM5) (Oligotropha carboxidovorans): folD (B6JAU5; by sequence model)
- Agathobacter rectalis (strain ATCC 33656 / DSM 3377 / JCM 17463 / KCTC 5835 / VPI 0990) (Eubacterium rectale): folD (C4ZBG7; by sequence model)
- Agrobacterium fabrum (strain C58 / ATCC 33970) (Agrobacterium tumefaciens (strain C58)): folD (Q8UHU0; by sequence model)
- Akkermansia muciniphila (strain ATCC BAA-835 / DSM 22959 / JCM 33894 / BCRC 81048 / CCUG 64013 / CIP 107961 / Muc): folD (B2UM17; by sequence model)
- Albidiferax ferrireducens (strain ATCC BAA-621 / DSM 15236 / T118) (Rhodoferax ferrireducens): folD (Q21WC0; by sequence model)
- Alcanivorax borkumensis (strain ATCC 700651 / DSM 11573 / NCIMB 13689 / SK2): folD (Q0VQ92; by sequence model)
- Aliarcobacter butzleri (strain RM4018) (Arcobacter butzleri): folD (A8ESH8; by sequence model)
- Aliivibrio fischeri (strain ATCC 700601 / ES114) (Vibrio fischeri): folD (Q5E3Y1; by sequence model)
- Aliivibrio fischeri (strain MJ11) (Vibrio fischeri): folD (B5FG69; by sequence model)
- Aliivibrio salmonicida (strain LFI1238) (Vibrio salmonicida (strain LFI1238)): folD (B6EIM4; by sequence model)
- Alkalilimnicola ehrlichii (strain ATCC BAA-1101 / DSM 17681 / MLHE-1): folD (Q0AB42; by sequence model)
- Alkaliphilus metalliredigens (strain QYMF): folD (A6TPR4; by sequence model)
- Alkaliphilus oremlandii (strain OhILAs) (Clostridium oremlandii (strain OhILAs)): folD (A8MKZ5; by sequence model)
- Alteromonas mediterranea (strain DSM 17117 / CIP 110805 / LMG 28347 / Deep ecotype): folD (B4RV70; by sequence model)
- Amoebophilus asiaticus (strain 5a2): folD (B3ESU1; by sequence model)
- Anaeromyxobacter dehalogenans (strain 2CP-C): folD (Q2IQE1; by sequence model)
- Anaeromyxobacter sp. (strain Fw109-5): folD (A7HDC5; by sequence model)
- Anaplasma marginale (strain St. Maries): folD (Q5PBL6; by sequence model)
- Anaplasma phagocytophilum (strain HZ): folD (Q2GLF2; by sequence model)
- Anoxybacillus flavithermus (strain DSM 21510 / WK1): folD (B7GHF9; by sequence model)
- Aquifex aeolicus (strain VF5): folD (O67736; by sequence model)
- Arabidopsis thaliana (Mouse-ear cress): FOLD1 (A2RVV7); FOLD3 (O65269); FOLD4 (O65271); FOLD2 (Q9LHH7)
- Aromatoleum aromaticum (strain DSM 19018 / LMG 30748 / EbN1) (Azoarcus sp. (strain EbN1)): folD (Q5P922; by sequence model)
- Arthrobacter globiformis: folD (Q9AGP6; by sequence model)
- Arthrobacter sp. (strain FB24): folD (A0JTZ0; by sequence model)
- Azoarcus olearius: folD (A1K589; by sequence model)
- Azobacteroides pseudotrichonymphae genomovar. CFP2: folD (B6YRQ9; by sequence model)
- Azorhizobium caulinodans (strain ATCC 43989 / DSM 5975 / JCM 20966 / LMG 6465 / NBRC 14845 / NCIMB 13405 / ORS 571): folD (A8I5P5; by sequence model)
- Azotobacter vinelandii (strain DJ / ATCC BAA-1303): folD (C1DHE7; by sequence model)
- Bacillus anthracis: folD (Q81M50; by sequence model)
- Bacillus anthracis (strain A0248): folD (C3P7W0; by sequence model)
- Bacillus anthracis (strain CDC 684 / NRRL 3495): folD (C3LJV5; by sequence model)
- Bacillus cereus (strain 03BB102): folD (C1ERQ4; by sequence model)
- Bacillus cereus (strain AH187): folD (B7HNU4; by sequence model)
- Bacillus cereus (strain AH820): folD (B7JM32; by sequence model)
- Bacillus cereus (strain ATCC 10987 / NRS 248): folD (Q731B2; by sequence model)
- Bacillus cereus (strain ATCC 14579 / DSM 31 / CCUG 7414 / JCM 2152 / NBRC 15305 / NCIMB 9373 / NCTC 2599 / NRRL B-3711): folD (Q818R5; by sequence model)
- Bacillus cereus (strain B4264): folD (B7HB52; by sequence model)
- Bacillus cereus (strain G9842): folD (B7IXH2; by sequence model)
- Bacillus cereus (strain Q1): folD (B9IXH4; by sequence model)
- Bacillus cereus (strain ZK / E33L): folD (Q635A3; by sequence model)
- Bacillus cytotoxicus (strain DSM 22905 / CIP 110041 / 391-98 / NVH 391-98): folD (A7GSJ9; by sequence model)
- Bacillus licheniformis (strain ATCC 14580 / DSM 13 / JCM 2505 / CCUG 7422 / NBRC 12200 / NCIMB 9375 / NCTC 10341 / NRRL NRS-1264 / Gibson 46): folD (Q65HI8; by sequence model)
- Bacillus mycoides (strain KBAB4) (Bacillus weihenstephanensis): folD (A9VGW3; by sequence model)
- Bacillus pumilus (strain SAFR-032): folD (A8FF15; by sequence model)
- Bacillus subtilis (strain 168): folD (P54382; by sequence model)
- Bacillus thuringiensis (strain Al Hakam): folD (A0RIH3; by sequence model)
- Bacillus thuringiensis subsp. konkukian (strain 97-27): folD (Q6HDY4; by sequence model)
- Bacillus velezensis (strain DSM 23117 / BGSC 10A6 / LMG 26770 / FZB42) (Bacillus amyloliquefaciens subsp. plantarum): folD (A7Z6J9; by sequence model)
- Bacteroides fragilis (strain ATCC 25285 / DSM 2151 / CCUG 4856 / JCM 11019 / LMG 10263 / NCTC 9343 / Onslow / VPI 2553 / EN-2): folD (Q5LAX0; by sequence model)
- Bacteroides fragilis (strain YCH46): folD (Q64RB7; by sequence model)
- Bacteroides thetaiotaomicron (strain ATCC 29148 / DSM 2079 / JCM 5827 / CCUG 10774 / NCTC 10582 / VPI-5482 / E50): folD (Q8A7B8; by sequence model)
- Bartonella bacilliformis (strain ATCC 35685 / KC583 / Herrer 020/F12,63): folD (A1URL6; by sequence model)
- Bartonella henselae (strain ATCC 49882 / DSM 28221 / CCUG 30454 / Houston 1) (Rochalimaea henselae): folD (Q6G4F1; by sequence model)
- Bartonella quintana (strain Toulouse) (Rochalimaea quintana): folD (Q6G0I9; by sequence model)
- Bartonella tribocorum (strain DSM 28219 / CCUG 45778 / CIP 105476 / IBS 506): folD (A9IQD2; by sequence model)
- Baumannia cicadellinicola subsp. Homalodisca coagulata: folD (Q1LTX1; by sequence model)
- Bdellovibrio bacteriovorus (strain ATCC 15356 / DSM 50701 / NCIMB 9529 / HD100): folD (Q6MI74; by sequence model)
- Bifidobacterium adolescentis (strain ATCC 15703 / DSM 20083 / NCTC 11814 / E194a): folD (A1A171; by sequence model)
- Bifidobacterium animalis subsp. lactis (strain AD011): folD (B8DUV2; by sequence model)
- Bifidobacterium longum (strain DJO10A): folD (B3DSS3; by sequence model)
- Bifidobacterium longum (strain NCC 2705): folD (Q8G5L6; by sequence model)
- Bifidobacterium longum subsp. infantis (strain ATCC 15697 / DSM 20088 / JCM 1222 / NCTC 11817 / S12): folD (B7GT00; by sequence model)
- Blochmanniella floridana: folD (Q7VRB3; by sequence model)
- Blochmanniella pennsylvanica (strain BPEN): folD (Q493A0; by sequence model)
- Bordetella avium (strain 197N): folD (Q2L1G0; by sequence model)
- Bordetella bronchiseptica (strain ATCC BAA-588 / NCTC 13252 / RB50) (Alcaligenes bronchisepticus): folD (Q7WJG1; by sequence model)
- Bordetella parapertussis (strain 12822 / ATCC BAA-587 / NCTC 13253): folD2 (Q7W4Z7; by sequence model); folD1 (Q7WAC0; by sequence model)
- Bordetella pertussis (strain Tohama I / ATCC BAA-589 / NCTC 13251): folD2 (Q7VVW3; by sequence model); folD1 (Q7VZC8; by sequence model)
- Bordetella petrii (strain ATCC BAA-461 / DSM 12804 / CCUG 43448 / CIP 107267 / Se-1111R): folD (A9ISZ5; by sequence model)
- Borrelia garinii subsp. bavariensis (strain ATCC BAA-2496 / DSM 23469 / PBi) (Borreliella bavariensis): folD (Q662Y6; by sequence model)
- Borreliella afzelii (strain PKo) (Borrelia afzelii): folD (Q0SPD8; by sequence model)
- Borreliella burgdorferi (strain ATCC 35210 / DSM 4680 / CIP 102532 / B31) (Borrelia burgdorferi): folD (O51057; by sequence model)
- Borreliella burgdorferi (strain ZS7) (Borrelia burgdorferi): folD (B7J0W5; by sequence model)
- Bos taurus (Bovine): MTHFD2 (Q0P5C2; by similarity)
- Brachyspira hyodysenteriae (strain ATCC 49526 / WA1): folD (C0R292; by sequence model)
- Bradyrhizobium diazoefficiens (strain JCM 10833 / BCRC 13528 / IAM 13628 / NBRC 14792 / USDA 110): folD (Q89WX9; by sequence model)
- Bradyrhizobium sp. (strain BTAi1 / ATCC BAA-1182): folD (A5E8S0; by sequence model)
- Bradyrhizobium sp. (strain ORS 278): folD (A4YK09; by sequence model)
- Brevibacillus brevis (strain 47 / JCM 6285 / NBRC 100599): folD (C0ZC05; by sequence model)
- Brucella abortus (strain 2308): folD (Q2YL33; by sequence model)
- Brucella abortus (strain S19): folD (B2SAP4; by sequence model)
- Brucella abortus biovar 1 (strain 9-941): folD (Q578R0; by sequence model)
- Brucella anthropi (strain ATCC 49188 / DSM 6882 / CCUG 24695 / JCM 21032 / LMG 3331 / NBRC 15819 / NCTC 12168 / Alc 37) (Ochrobactrum anthropi): folD (A6X610; by sequence model)
- Brucella canis (strain ATCC 23365 / NCTC 10854 / RM-666): folD (A9MC67; by sequence model)
- Brucella melitensis biotype 1 (strain ATCC 23456 / CCUG 17765 / NCTC 10094 / 16M): folD (Q8YCL8; by sequence model)
- Brucella melitensis biotype 2 (strain ATCC 23457): folD (C0RLT3; by sequence model)
- Brucella ovis (strain ATCC 25840 / 63/290 / NCTC 10512): folD (A5VV73; by sequence model)
- Brucella suis (strain ATCC 23445 / NCTC 10510): folD (A9WZ75; by sequence model)
- Brucella suis biovar 1 (strain 1330): folD (Q8FVP6; by sequence model)
- Buchnera aphidicola subsp. Acyrthosiphon pisum (strain APS) (Acyrthosiphon pisum symbiotic bacterium): folD (P57557; by sequence model)
- Buchnera aphidicola subsp. Baizongia pistaciae (strain Bp): folD (Q89A92; by sequence model)
- Buchnera aphidicola subsp. Cinara cedri (strain Cc): folD (Q057D7; by sequence model)
- Buchnera aphidicola subsp. Schizaphis graminum (strain Sg): folD (Q8K979; by sequence model)
- Burkholderia ambifaria (strain ATCC BAA-244 / DSM 16087 / CCUG 44356 / LMG 19182 / AMMD) (Burkholderia cepacia (strain AMMD)): folD (Q0BDP0; by sequence model)
- Burkholderia ambifaria (strain MC40-6): folD (B1YT42; by sequence model)
- Burkholderia cenocepacia (strain ATCC BAA-245 / DSM 16553 / LMG 16656 / NCTC 13227 / J2315 / CF5610) (Burkholderia cepacia (strain J2315)): folD (B4EDU1; by sequence model)
- Burkholderia cenocepacia (strain HI2424): folD (A0K8R4; by sequence model)
- Burkholderia lata (strain ATCC 17760 / DSM 23089 / LMG 22485 / NCIMB 9086 / R18194 / 383): folD (Q39ES6; by sequence model)
- Burkholderia mallei (strain ATCC 23344): folD (Q62IX5; by sequence model)
- Burkholderia mallei (strain NCTC 10229): folD (A2SAQ8; by sequence model)
- Burkholderia mallei (strain NCTC 10247): folD (A3MLB7; by sequence model)
- Burkholderia mallei (strain SAVP1): folD (A1V5P2; by sequence model)
- Burkholderia multivorans (strain ATCC 17616 / 249): folD (A9AGS9; by sequence model)
- Burkholderia orbicola (strain AU 1054): folD (Q1BHV3; by sequence model)
- Burkholderia orbicola (strain MC0-3): folD (B1JV19; by sequence model)
- Burkholderia pseudomallei (strain 1106a): folD (A3NX53; by sequence model)
- Burkholderia pseudomallei (strain 1710b): folD (Q3JQL8; by sequence model)
- Burkholderia pseudomallei (strain 668): folD (A3NBC0; by sequence model)
- Burkholderia pseudomallei (strain K96243): folD (Q63SL6; by sequence model)
- Burkholderia thailandensis (strain ATCC 700388 / DSM 13276 / CCUG 48851 / CIP 106301 / E264): folD (Q2SXF8; by sequence model)
- Burkholderia vietnamiensis (strain G4 / LMG 22486) (Burkholderia cepacia (strain R1808)): folD (A4JG19; by sequence model)
- Caldanaerobacter subterraneus subsp. tengcongensis (strain DSM 15242 / JCM 11007 / NBRC 100824 / MB4) (Thermoanaerobacter tengcongensis): folD (Q8RAD0; by sequence model)
- Caldicellulosiruptor saccharolyticus (strain ATCC 43494 / DSM 8903 / Tp8T 6331): folD (A4XLE0; by sequence model)
- Callithrix jacchus (White-tufted-ear marmoset) (Simia Jacchus): MTHFD2L (F6ZFR0; by similarity)
- Campylobacter concisus (strain 13826): folD (A7ZCH3; by sequence model)
- Campylobacter curvus (strain 525.92): folD (A7GXK2; by sequence model)
- Campylobacter fetus subsp. fetus (strain 82-40): folD (A0RQ49; by sequence model)
- Campylobacter hominis (strain ATCC BAA-381 / DSM 21671 / CCUG 45161 / LMG 19568 / NCTC 13146 / CH001A): folD (A7I254; by sequence model)
- Campylobacter jejuni (strain RM1221): folD (Q5HUU1; by sequence model)
- Campylobacter jejuni subsp. doylei (strain ATCC BAA-1458 / RM4099 / 269.97): folD (A7H3N3; by sequence model)
- Campylobacter jejuni subsp. jejuni serotype O:2 (strain ATCC 700819 / NCTC 11168): folD (Q0PA35; by sequence model)
- Campylobacter jejuni subsp. jejuni serotype O:23/36 (strain 81-176): folD (A1VZJ8; by sequence model)
- Campylobacter jejuni subsp. jejuni serotype O:6 (strain 81116 / NCTC 11828): folD (A8FLR4; by sequence model)
- Carboxydothermus hydrogenoformans (strain ATCC BAA-161 / DSM 6008 / Z-2901): folD (Q3AAY6; by sequence model)
- Caulobacter sp. (strain K31): folD (B0T3F7; by sequence model)
- Caulobacter vibrioides (strain ATCC 19089 / CIP 103742 / CB 15) (Caulobacter crescentus): folD (Q9A8Y0; by sequence model)
- Caulobacter vibrioides (strain NA1000 / CB15N) (Caulobacter crescentus): folD (B8H4A3; by sequence model)
- Cellvibrio japonicus (strain Ueda107) (Pseudomonas fluorescens subsp. cellulosa): folD (B3PHG5; by sequence model)
- Cenarchaeum symbiosum (strain A): folD (A0RTU3; by sequence model)
- Cereibacter sphaeroides (strain ATCC 17023 / DSM 158 / JCM 6121 / CCUG 31486 / LMG 2827 / NBRC 12203 / NCIMB 8253 / ATH 2.4.1.) (Rhodobacter sphaeroides): folD (Q3J049; by sequence model)
- Cereibacter sphaeroides (strain ATCC 17025 / ATH 2.4.3) (Rhodobacter sphaeroides): folD (A4WQ13; by sequence model)
- Cereibacter sphaeroides (strain ATCC 17029 / ATH 2.4.9) (Rhodobacter sphaeroides): folD (A3PM50; by sequence model)
- Cereibacter sphaeroides (strain KD131 / KCTC 12085) (Rhodobacter sphaeroides): folD (B9KLK2; by sequence model)
- Chelativorans sp. (strain BNC1): folD (Q11M18; by sequence model)
- Chlamydia abortus (strain DSM 27085 / S26/3) (Chlamydophila abortus): folD (Q5L644; by sequence model)
- Chlamydia caviae (strain ATCC VR-813 / DSM 19441 / 03DC25 / GPIC) (Chlamydophila caviae): folD (Q823G2; by sequence model)
- Chlamydia felis (strain Fe/C-56) (Chlamydophila felis): folD (Q254F7; by sequence model)
- Chlamydia muridarum (strain MoPn / Nigg): folD (Q9PKW1; by sequence model)
- Chlamydia pneumoniae (Chlamydophila pneumoniae): folD (Q9Z8K3; by sequence model)
- Chlamydia trachomatis serovar A (strain ATCC VR-571B / DSM 19440 / HAR-13): folD (Q3KMU3; by sequence model)
- Chlamydia trachomatis serovar D (strain ATCC VR-885 / DSM 19411 / UW-3/Cx): folD (O84081; by sequence model)
- Chlamydia trachomatis serovar L2 (strain ATCC VR-902B / DSM 19102 / 434/Bu): folD (B0B9I6; by sequence model)
- Chlamydia trachomatis serovar L2b (strain UCH-1/proctitis): folD (B0BB65; by sequence model)
- Chlorobium chlorochromatii (strain CaD3): folD (Q3ASI0; by sequence model)
- Chlorobium limicola (strain DSM 245 / NBRC 103803 / 6330): folD (B3ECA6; by sequence model)
- Chlorobium luteolum (strain DSM 273 / BCRC 81028 / 2530) (Pelodictyon luteolum): folD (Q3B4E2; by sequence model)
- Chlorobium phaeobacteroides (strain BS1): folD (B3EJG9; by sequence model)
- Chlorobium phaeobacteroides (strain DSM 266 / SMG 266 / 2430): folD (A1BF67; by sequence model)
- Chlorobium phaeovibrioides (strain DSM 265 / 1930) (Prosthecochloris vibrioformis (strain DSM 265)): folD (A4SER8; by sequence model)
- Chloroflexus aggregans (strain MD-66 / DSM 9485): folD (B8GC39; by sequence model)
- Chloroflexus aurantiacus (strain ATCC 29364 / DSM 637 / Y-400-fl): folD (B9LD23; by sequence model)
- Chloroflexus aurantiacus (strain ATCC 29366 / DSM 635 / J-10-fl): folD (A9WJ10; by sequence model)
- Chloroherpeton thalassium (strain ATCC 35110 / GB-78): folD (B3QUL4; by sequence model)
- Christiangramia forsetii (strain DSM 17595 / CGMCC 1.15422 / KT0803) (Gramella forsetii): folD (A0M554; by sequence model)
- Chromobacterium violaceum (strain ATCC 12472 / DSM 30191 / JCM 1249 / CCUG 213 / NBRC 12614 / NCIMB 9131 / NCTC 9757 / MK): folD (Q7NWQ6; by sequence model)
- Chromohalobacter israelensis (strain ATCC BAA-138 / DSM 3043 / CIP 106854 / NCIMB 13768 / 1H11) (Chromohalobacter salexigens): folD (Q1QVV9; by sequence model)
- Citrobacter koseri (strain ATCC BAA-895 / CDC 4225-83 / SGSC4696): folD (A8AJS4; by sequence model)
- Clavibacter michiganensis subsp. michiganensis (strain NCPPB 382): folD (A5CU17; by sequence model)
- Clavibacter sepedonicus (Clavibacter michiganensis subsp. sepedonicus): folD (B0RDR2; by sequence model)
- Clostridioides difficile (strain 630) (Peptoclostridium difficile): folD (Q189R8; by sequence model)
- Clostridium acetobutylicum (strain ATCC 824 / DSM 792 / JCM 1419 / IAM 19013 / LMG 5710 / NBRC 13948 / NRRL B-527 / VKM B-1787 / 2291 / W): folD (Q97HC9; by sequence model)
- Clostridium beijerinckii (strain ATCC 51743 / NCIMB 8052) (Clostridium acetobutylicum): folD (A6LU44; by sequence model)
- Clostridium botulinum (strain 657 / Type Ba4): folD (C3KT80; by sequence model)
- Clostridium botulinum (strain ATCC 19397 / Type A): folD (A7FT56; by sequence model)
- Clostridium botulinum (strain Alaska E43 / Type E3): folD (B2V4R7; by sequence model)
- Clostridium botulinum (strain Eklund 17B / Type B): folD (B2TRN5; by sequence model)
- Clostridium botulinum (strain Hall / ATCC 3502 / NCTC 13319 / Type A): folD (A5I112; by sequence model)
- Clostridium botulinum (strain Kyoto / Type A2): folD (C1FKP7; by sequence model)
- Clostridium botulinum (strain Langeland / NCTC 10281 / Type F): folD (A7GCL0; by sequence model)
- Clostridium botulinum (strain Loch Maree / Type A3): folD (B1KZC8; by sequence model)
- Clostridium botulinum (strain Okra / Type B1): folD (B1IIW9; by sequence model)
- Clostridium kluyveri (strain ATCC 8527 / DSM 555 / NBRC 12016 / NCIMB 10680 / K1): folD (A5N5B5; by sequence model)
- Clostridium novyi (strain NT): folD (A0Q0A0; by sequence model)
- Clostridium perfringens (strain 13 / Type A): folD (Q8XJD7; by sequence model)
- Clostridium perfringens (strain ATCC 13124 / DSM 756 / JCM 1290 / NCIMB 6125 / NCTC 8237 / Type A): folD (Q0TPD4; by sequence model)
- Clostridium perfringens (strain SM101 / Type A): folD (Q0SS01; by sequence model)
- Clostridium tetani (strain Massachusetts / E88): folD (Q894G6; by sequence model)
- Colwellia psychrerythraea (strain 34H / ATCC BAA-681) (Vibrio psychroerythus): folD2 (Q47XL6; by sequence model); folD1 (Q47ZE0; by sequence model)
- Coprothermobacter proteolyticus (strain ATCC 35245 / DSM 5265 / OCM 4 / BT): folD (B5Y9D1; by sequence model)
- Corynebacterium aurimucosum (strain ATCC 700975 / DSM 44827 / CIP 107346 / CN-1) (Corynebacterium nigricans): folD (C3PLA3; by sequence model)
- Corynebacterium diphtheriae (strain ATCC 700971 / NCTC 13129 / Biotype gravis): folD (Q6NIZ6; by sequence model)
- Corynebacterium efficiens (strain DSM 44549 / YS-314 / AJ 12310 / JCM 11189 / NBRC 100395): folD (Q8FRU9; by sequence model)
- Corynebacterium glutamicum (strain ATCC 13032 / DSM 20300 / JCM 1318 / BCRC 11384 / CCUG 27702 / LMG 3730 / NBRC 12168 / NCIMB 10025 / NRRL B-2784 / 534): folD (Q8NSM0; by sequence model)
- Corynebacterium glutamicum (strain R): folD (A4QBY8; by sequence model)
- Corynebacterium jeikeium (strain K411): folD (Q4JTI3; by sequence model)
- Coxiella burnetii (strain CbuG_Q212) (Coxiella burnetii (strain Q212)): folD (B6J1Z2; by sequence model)
- Coxiella burnetii (strain CbuK_Q154) (Coxiella burnetii (strain Q154)): folD (B6J5U6; by sequence model)
- Coxiella burnetii (strain Dugway 5J108-111): folD (A9KGQ5; by sequence model)
- Coxiella burnetii (strain RSA 331 / Henzerling II): folD (A9NB47; by sequence model)
- Coxiella burnetii (strain RSA 493 / Nine Mile phase I): folD (Q83EK7; by sequence model)
- Crocosphaera subtropica (strain ATCC 51142 / BH68) (Cyanothece sp. (strain ATCC 51142)): folD (B1WRW8; by sequence model)
- Cronobacter sakazakii (strain ATCC BAA-894) (Enterobacter sakazakii): folD (A7MJZ6; by sequence model)
- Cupriavidus metallidurans (strain ATCC 43123 / DSM 2839 / NBRC 102507 / CH34) (Ralstonia metallidurans): folD (Q1LP48; by sequence model)
- Cupriavidus necator (strain ATCC 17699 / DSM 428 / KCTC 22496 / NCIMB 10442 / H16 / Stanier 337) (Ralstonia eutropha): folD (Q0KBW5; by sequence model)
- Cupriavidus pinatubonensis (strain JMP 134 / LMG 1197) (Cupriavidus necator (strain JMP 134)): folD (Q472L4; by sequence model)
- Cupriavidus taiwanensis (strain DSM 17343 / BCRC 17206 / CCUG 44338 / CIP 107171 / LMG 19424 / R1) (Ralstonia taiwanensis (strain LMG 19424)): folD (B3R4L6; by sequence model)
- Cutibacterium acnes (strain DSM 16379 / KPA171202) (Propionibacterium acnes): folD (Q6A6Z2; by sequence model)
- Cyanothece sp. (strain PCC 7425 / ATCC 29141): folD (B8HXS0; by sequence model)
- Cytophaga hutchinsonii (strain ATCC 33406 / DSM 1761 / CIP 103989 / NBRC 15051 / NCIMB 9469 / D465): folD (Q11UD1; by sequence model)
- Dechloromonas aromatica (strain RCB): folD (Q47IX6; by sequence model)
- Dehalococcoides mccartyi (strain ATCC BAA-2100 / JCM 16839 / KCTC 5957 / BAV1): folD (A5FRF1; by sequence model)
- Dehalococcoides mccartyi (strain ATCC BAA-2266 / KCTC 15142 / 195) (Dehalococcoides ethenogenes (strain 195)): folD1 (Q3Z8K6; by sequence model)
- Dehalococcoides mccartyi (strain CBDB1): folD (Q3ZX43; by sequence model)
- Deinococcus geothermalis (strain DSM 11300 / CIP 105573 / AG-3a): folD2 (Q1J0I3; by sequence model); folD1 (Q1J118; by sequence model)
- Deinococcus radiodurans (strain ATCC 13939 / DSM 20539 / JCM 16871 / CCUG 27074 / LMG 4051 / NBRC 15346 / NCIMB 9279 / VKM B-1422 / R1): folD (Q9RW02; by sequence model)
- Delftia acidovorans (strain DSM 14801 / SPH-1): folD (A9BWT7; by sequence model)
- Desulfatibacillum aliphaticivorans: folD (B8FLE5; by sequence model)
- Desulfitobacterium hafniense (strain Y51): folD2 (Q24UZ7; by sequence model); folD1 (Q24ZZ6; by sequence model)
- Desulforamulus reducens (strain ATCC BAA-1160 / DSM 100696 / MI-1) (Desulfotomaculum reducens): folD (A4J3F5; by sequence model)
- Desulforapulum autotrophicum (strain ATCC 43914 / DSM 3382 / VKM B-1955 / HRM2) (Desulfobacterium autotrophicum): folD (C0QAY0; by sequence model)
- Desulfosudis oleivorans (strain DSM 6200 / JCM 39069 / Hxd3) (Desulfococcus oleovorans): folD (A8ZTQ4; by sequence model)
- Desulfotalea psychrophila (strain LSv54 / DSM 12343): folD (Q6ALZ5; by sequence model)
- Desulfovibrio desulfuricans (strain ATCC 27774 / DSM 6949 / MB): folD (B8J466; by sequence model)
- Dichelobacter nodosus (strain VCS1703A): folD (A5EX57; by sequence model)
- Dictyoglomus thermophilum (strain ATCC 35947 / DSM 3960 / H-6-12): folD (B5YA73; by sequence model)
- Dictyoglomus turgidum (strain DSM 6724 / Z-1310): folD (B8E335; by sequence model)
- Dinoroseobacter shibae (strain DSM 16493 / NCIMB 14021 / DFL 12): folD (A8LIR3; by sequence model)
- Drosophila melanogaster (Fruit fly): pug (O96553; by similarity); Nmdmc (Q04448)
- Ectopseudomonas mendocina (strain ymp) (Pseudomonas mendocina): folD1 (A4XTZ3; by sequence model); folD2 (A4XXZ2; by sequence model); folD3 (A4XY05; by sequence model)
- Edwardsiella ictaluri (strain 93-146): folD (C5B8V3; by sequence model)
- Ehrlichia canis (strain Jake): folD (Q3YRE3; by sequence model)
- Ehrlichia chaffeensis (strain ATCC CRL-10679 / Arkansas): folD (Q2GHD8; by sequence model)
- Ehrlichia ruminantium (strain Gardel): folD (Q5FG00; by sequence model)
- Ehrlichia ruminantium (strain Welgevonden): folD (Q5HAK8; by sequence model)

Enzyme classification: EC 3.5.4.9, methenyltetrahydrofolate cyclohydrolase
Gene Ontology function: GO:0004477 methenyltetrahydrofolate cyclohydrolase activity
Cross-references: Reactome R-HSA-6801462.2; EcoCyc METHENYLTHFCYCLOHYDRO-RXN; MetaCyc METHENYLTHFCYCLOHYDRO-RXN; KEGG R01655
Rhea entry RHEA:23700. (part 1 of 3)
